Relations of Homo sapiens VGLL1 in PhosphoSitePlus, through Pathway Commons

VGLL1 has its phosphorylation controlled by RPS6KA3 [PMID 33069758].